Ligand: EXL4
Organism: Arabidopsis thaliana
Protein name: Protein EXORDIUM-like 4

Receptors in cell-cell communication lists:
1. XCP1 (Cysteine protease XCP1): listed by PlantPhoneDB; from plant.MAP
2. XCP2 (Cysteine protease XCP2): listed by PlantPhoneDB; from plant.MAP